MNXR117414: reaction in the MetaNetX namespace

Reaction: H(+) + NADPH + 4-O-methyl-D-myo-inosose = NADP(+) + 5D-5-O-methyl-chiro-inositol
Mass and charge balanced.
Compounds:
- H(+) (MNXM1; mnx:PROTON), H, charge 1, SMILES [H+]
- NADPH (MNXM738702; chebi:57783), C21H26N7O17P3, charge -4, SMILES NC(=O)C1=CN([C@@H]2O[C@H](COP(=O)([O-])OP(=O)([O-])OC[C@H]3O[C@@H](N4C=NC5=C4N=CN=C5N)[C@H](OP(=O)([O-])[O-])[C@@H]3O)[C@@H](O)[C@H]2O)C=CC1
- 4-O-methyl-D-myo-inosose (MNXM819547; metacycM:CPD-22515), C7H12O6, charge 0, SMILES CO[C@@H]1[C@@H](O)[C@@H](O)C(=O)[C@H](O)[C@H]1O
- NADP(+) (MNXM5; chebi:58349), C21H25N7O17P3, charge -3, SMILES NC(=O)C1=CC=C[N+]([C@@H]2O[C@H](COP(=O)([O-])OP(=O)([O-])OC[C@H]3O[C@@H](N4C=NC5=C4N=CN=C5N)[C@H](OP(=O)([O-])[O-])[C@@H]3O)[C@@H](O)[C@H]2O)=C1
- 5D-5-O-methyl-chiro-inositol (MNXM733659; chebi:28548), C7H14O6, charge 0, SMILES CO[C@H]1[C@H](O)[C@@H](O)[C@@H](O)[C@H](O)[C@@H]1O
EC numbers: 1.1.1

The same reaction in each source database:
- MetaCyc RXN-12208: D-pinitol + NADP+ <= 4-O-methyl-D-myo-inosose + NADPH + H+
